Organism: Komagataella pastoris (Yeast) (Pichia pastoris)

Sub-pathway: D-glyceraldehyde 3-phosphate and glycerone phosphate from D-glucose
Step 3 of 4: ATP-dependent 6-phosphofructokinase subunit alpha, gene PFK1, UniProt Q8NJU8, EC 2.7.1.11
  beta-D-fructose 6-phosphate + ATP = beta-D-fructose 1,6-bisphosphate + ADP + H(+) [RHEA:16109] PMID:12125050
  Cofactors: Mg(2+)
  Regulation: Allosterically activated by ADP, AMP, or fructose 2,6-bisphosphate, and allosterically inhibited by ATP or citrate.
  Location: Cytoplasm
  Function: Catalyzes the phosphorylation of D-fructose 6-phosphate to fructose 1,6-bisphosphate by ATP, the first committing step of glycolysis.
  Evidence for the pathway: by sequence model
Step 3 of 4: ATP-dependent 6-phosphofructokinase subunit beta, gene PFK2, UniProt Q8TGA0, EC 2.7.1.11
  beta-D-fructose 6-phosphate + ATP = beta-D-fructose 1,6-bisphosphate + ADP + H(+) [RHEA:16109] PMID:12125050
  Cofactors: Mg(2+)
  Regulation: Allosterically activated by ADP, AMP, or fructose 2,6-bisphosphate, and allosterically inhibited by ATP or citrate.
  Location: Cytoplasm
  Evidence for the pathway: by sequence model
Step 3 of 4: ATP-dependent 6-phosphofructokinase subunit gamma, gene PFK3, UniProt A7MAS3
  Location: Cytoplasm
  Function: Structural subunit of pyrophosphate--fructose 6-phosphate 1-phosphotransferase. Not required for catalytic activity. Fine-tunes allosteric regulation of the ATP-PFK by ATP, fructose 2,6-bisphosphate and AMP.

Sub-pathway: pyruvate from D-glyceraldehyde 3-phosphate
Step 1 of 5: Glyceraldehyde-3-phosphate dehydrogenase, gene GPD, UniProt Q92263, EC 1.2.1.12
  D-glyceraldehyde 3-phosphate + phosphate + NAD(+) = (2R)-3-phospho-glyceroyl phosphate + NADH + H(+) [RHEA:10300]
  Location: Cytoplasm
Step 2 of 5: Phosphoglycerate kinase, gene PGK1, UniProt Q7ZA46, EC 2.7.2.3
  (2R)-3-phosphoglycerate + ATP = (2R)-3-phospho-glyceroyl phosphate + ADP [RHEA:14801]
  Cofactors: Mg(2+)
  Location: Cytoplasm. Mitochondrion
  Function: Catalyzes one of the two ATP producing reactions in the glycolytic pathway via the reversible conversion of 1,3-diphosphoglycerate to 3-phosphoglycerate (By similarity). Both L- and D- forms of purine and pyrimidine nucleotides can be used as substrates, but the activity is much lower on pyrimidines (By similarity). Negatively regulates the biosynthesis of acetyl-CoA from pyruvate in the mitochondrion (By similarity).
  Evidence for the pathway: by similarity

Pathway: glycolysis (carbohydrate degradation) in Komagataella pastoris (Yeast) (Pichia pastoris).
